Decreased, release of kisspeptin from anteroventral periventricular nucleus (AVPV) neurons leads to Decreased, GnRH pulsatility/release
Key event relationship 3647, AOP-Wiki
Upstream event: Decreased, release of kisspeptin from anteroventral periventricular nucleus (AVPV) neurons
Downstream event: Decreased, GnRH pulsatility/release

Taxa (evidence): mammals (high)
Life stages: Adult, reproductively mature (moderate), Juvenile (moderate)
Sex: Unspecific (high)

Part of:
- Activation, estrogen receptor alpha leads to prolonged estrus cycle via decreased kisspeptin release (AOP 609)

Description:
Kisspeptin is a key signalling neuropeptide hormone in mammals and some other vertebrates. The kisspeptin gene (KISS1) encodes a 145 amino acid prepolypeptide that is converted to 4 active peptides with names based on the number of amino acids (kisspeptin-54, 14, 13, 10); each active peptide is able to activate kisspeptin receptor (GPR54, KISS1R) because of a conserved c-terminal region Arg-Phe-NH2 group (Hu et al. 2018). Kisspeptin is released by the anteroventral periventricular nucleus (AVPV) region of the hypothalamus, and binds kisspeptin receptors (GPR54, KISS1R) on Gonadotropin-releasing hormone neurons.
Gonadotropin-releasing hormone (GnRH) is produced by the hypothalamus. Gonadotropin-releasing hormone is a peptide hormone composed of 10 amino acids (Hassanein et al. 2024). The C terminal (Pro-Gly-NH2) is involved in receptor binding, with the N-terminal (pGlu-His-Trp-Ser) involved in receptor activation (Hassanein et al. 2024). Decreased kisspeptin results in decreased levels of released GnRH.

Evidence collection:
This Key Event Relationship was part of an Environmental Protection Agency effort to develop AOPs that establish scientifically supported causal linkages between alternative endpoints measured using new approach methodologies (NAMs) and guideline apical endpoints measured in Tier 1 and Tier 2 test guidelines (U.S. EPA, 2025) employed by the Endocrine Disruptor Screening Program (EDSP). A series of key events that represent significant, measurable, milestones connecting molecular initiation to apical endpoints indicative of adversity were identified based on scientific review articles and empirical studies. Additionally, scientific evidence supporting the causal relationships between each pair of key events was assembled and evaluated. The present effort focused primarily on empirical studies with laboratory rodents and other mammals.
Cited empirical studies are focused on decreased release of kisspeptin from anteroventral periventricular nucleus (AVPV) neurons and resulting decreased, GnRH pulsatility/release in laboratory mammals, in support of development of AOP 609.
Authors of KER 3647 did a further evaluation of published peer-reviewed literature to provide additional evidence in support of the key event relationship. The literature used to support this KER began with the test guidelines and followed to primary, secondary, and/or tertiary works concerning the relevant underlying biology. In addition, search engines were used to target journal articles with terms ‘kisspeptin’ and ‘Gonadotropin-releasing hormone.’
Following initial human effort in AOP development, artificial Intelligence (AI)-assisted literature search and synthesis, using EPA-AI GPT5, was used to identify additional literature, and draft Uncertainties and Inconsistencies content of this KER page. Additionally, EPA-AI GPT5 was also used to check for additional text improvement in other sections. All content generated through this process were reviewed and verified by the KER author against literature sources, prior to inclusion.

Biological plausibility:
Decreased release of kisspeptin from anteroventral periventricular nucleus (AVPV) neurons and resulting decreased, GnRH pulsatility/release have been studied in laboratory mammals by toxicants known to increase estrogen receptor activation (Feng et al. 2015; Cao et al. 2018; Wang et al. 2018; Tang et al. 2020; Yin et al. 2021). Gene knock-out studies have been useful in essentiality of kisspeptin genes in the hypothalamus- pituitary-gonadal (HPG) axis, with subsequent hormone addition restoring normal function (d'Anglemont de Tassigny et al. 2007; Clarkson et al. 2008; Novaira et al. 2014). Ovariectomized animals have been used to show the role of hormones in reproductive development and the estrus cycle, with hormone replacement restoring normal function (Clarkson et al. 2008; Dubois et al 2015; McQuillan et al. 2022).

Empirical evidence:
Species | Duration | Dose | Decreased AVPV kisspeptin? | Decreased GnRH? | Summary | Citation
Mice (Mus musculus) | 4 months | 0.1 mg/kg/bw/d PFOS. | yes | yes | Female mice exposed to PFOS had statistically significant decreased AVPV-Kiss1 mRNA leading to statistically significant decreased GnRH mRNA and GnRH hormone during proestrus. | Feng et al. (2015)
Mice (Mus musculus) | 50 days | 1,10,100 mg/kg/day Triclosan. | yes | yes | Female mice exposed to 10, 100 mg/kg/day Triclosan had statistically significant decreased AVPV-Kiss1 mRNA leading to statistically significant decreased GnRH mRNA. Separate trial with addition of kisspeptin was able to restore GnRH mRNA levels. | Cao et al. (2018)
Mice (Mus musculus) | 30 days | 10 mg/kg PFOS. | yes | yes | Female mice exposed to PFOS had statistically significant decreased AVPV-Kiss1 mRNA and immunoreactive kisspeptin neurons leading to statistically significant decreased GnRH hormone. | Wang et al. (2018)
Mice (Mus musculus) | 60 days | 50 ug/kg/bw BPA | yes | yes | Female mice exposed to BPA had statistically significant decreased AVPV-Kiss1 mRNA and immunoreactive kisspeptin neurons leading to statistically significant decreased GnRH hormone. Separate trial with kisspeptin was able to restore GnRH hormone levels. | Tang et al. (2020)
Mice (Mus musculus) | 42 days | 5 mg/kg/d PFHxS | yes | yes | Female mice exposed to PFHxS had statistically significant decreased AVPV-Kiss1 mRNA and immunoreactive kisspeptin neurons leading to statistically decreased GnRH mRNA. Separate trial with kisspeptin was able to restore GnRH hormone levels. | Yin et al. (2021)

Uncertainties and inconsistencies:
Kisspeptin expression levels are brain-region specific, classically with activation of ERα receptors in the AVPV region leading to positive feedback on kisspeptin production, and activation of ERα receptors in the ARC region leading to negative feedback on kisspeptin production (Uenoyama et al. 2021; Hernandez et al. 2025). In studies of laboratory rodents, careful attention should be paid to locating response to a particular region of the brain.

Taxonomic applicability:
Life Stage: Applies to adult, reproductively mature and juveniles.
Sex: Applies to both males and females.
Taxonomic: Primarily studied in humans and laboratory rodents. Plausible for most mammals due to conserved hormone pathways regulating hypothalamus-pituitary-gonadal axis processes. For vertebrates, kisspeptin and kisspeptin receptors are absent from bird species although gonadotropin-releasing hormone present (Sivalingam et al. 2022; Duan and Allard 2020); kisspeptin and gonadotropin-releasing hormone widespread among other vertebrates, including amphibians, reptiles, and mammals (Duan and Allard 2020).

References:
Cao XY, Hua X, Xiong JW, Zhu WT, Zhang J, Chen L. 2018. Impact of Triclosan on Female Reproduction through Reducing Thyroid Hormones to Suppress Hypothalamic Kisspeptin Neurons in Mice. Frontiers in Molecular Neuroscience 11(6).
Clarkson J, d'Anglemont de Tassigny X, Moreno AS, Colledge WH, Herbison AE. 2008. Kisspeptin-GPR54 signaling is essential for preovulatory gonadotropin-releasing hormone neuron activation and the luteinizing hormone surge. The Journal of Neuroscience 2008 28(35): 8691-8697.
d'Anglemont de Tassigny X, Fagg LA, Dixon JP, Day K, Leitch HG, Hendrick AG, Zahn D, Franceschini I, Caraty A, Carlton MB, Aparicio SA, Colledge WH. 2007. Hypogonadotropic hypogonadism in mice lacking a functional Kiss1 gene. Proceedings of the National Academy of Science 104(25): 10714-10719.
Duan C, Allard J. 2020. Gonadotropin-releasing hormone neuron development in vertebrates. General and Comparative Endocrinology. 292: 113465.
Dubois SL, Acosta-Martínez M, DeJoseph MR, Wolfe A, Radovick S, Boehm U, Urban JH, Levine JE. 2015. Positive, but not negative feedback actions of estradiol in adult female mice require estrogen receptor α in kisspeptin neurons. Endocrinology 156(3): 1111-1120.
Feng X, Wang X, Cao X, Xia Y, Zhou R, Chen L. 2015. Chronic Exposure of Female Mice to an Environmental Level of Perfluorooctane Sulfonate Suppresses Estrogen Synthesis Through Reduced Histone H3K14 Acetylation of the StAR Promoter Leading to Deficits in Follicular Development and Ovulation. Toxicological Sciences 148(2): 368-379.
Hassanein, E.M., Szelényi, Z., Szenci, O. 2024. Gonadotropin-Releasing Hormone (GnRH) and Its Agonists in Bovine Reproduction I: Structure, Biosynthesis, Physiological Effects, and Its Role in Estrous Synchronization. Animals 14: 1473.
Hernandez VS, Zetter MA, Hernandez-Perez OR, Hernandez-Gonzalez R, Camacho-Arroyo I, Millar RP, Eiden LE, Zhang L. 2025. Comprehensive chemoanatomical mapping, and the gonadal regulation, of seven kisspeptin neuronal populations in the mouse brain. Journal of Neuroendocrinology 37(5):e70019.
Hu KL, Zhao H, Chang HM, Yu Y, Qiao J. 2018. Kisspeptin/Kisspeptin Receptor System in the Ovary. Frontiers in Endocrinology 8: 365.
McQuillan HJ, Clarkson J, Kauff A, Han SY, Yip SH, Cheong I, Porteous R, Heather AK, Herbison AE. 2022. Definition of the estrogen negative feedback pathway controlling the GnRH pulse generator in female mice. Nature Communications 13(1):7433.
Novaira HJ, Sonko ML, Hoffman G, Koo Y, Ko C, Wolfe A, Radovick S. 2014. Disrupted kisspeptin signaling in GnRH neurons leads to hypogonadotrophic hypogonadism. Molecular Endocrinololgy 28(2): 225-338.
Sivalingam M, Ogawa S, Trudeau VL, Parhar IS. 2022. Conserved functions of hypothalamic kisspeptin in vertebrates. General and Comparative Endocrinology 317: 113973.
Tang C, Zhang J, Liu P, Zhou Y, Hu Q, Zhong Y, Wang X, Chen L. 2020. Chronic exposure to low dose of bisphenol A causes follicular atresia by inhibiting kisspeptin neurons in anteroventral periventricular nucleus in female mice. Neurotoxicology 79: 164-176.
U.S. Environmental Protection Agency. 2025. EDSP Test Guidelines and Guidance Document. https://www.epa.gov/test-guidelines-pesticides-and-toxic-substances/edsp-test-guidelines-and-guidance-document (retrieved 25 July 2025).
Uenoyama, Y., Inoue, N., Nakamura, S., and Tsukamura, H. 2021. Kisspeptin Neurons and Estrogen–Estrogen Receptor α Signaling: Unraveling the Mystery of Steroid Feedback System Regulating Mammalian Reproduction. International Journal of Molecular Sciences 22(17): 9229.
Wang X, Bai Y, Tang C, Cao X, Chang F, Chen L. 2018. Impact of Perfluorooctane Sulfonate on Reproductive Ability of Female Mice through Suppression of Estrogen Receptor α-Activated Kisspeptin Neurons. Toxicological Sciences 165(2): 475-486.
Yin X, Di T, Cao X, Liu Z, Xie J, Zhang S. 2021. Chronic exposure to perfluorohexane sulfonate leads to a reproduction deficit by suppressing hypothalamic kisspeptin expression in mice. Journal of Ovarian Research 14(1): 141.
Italics indicate edits from John Frisch October 2025. A full list of updates can be found in the Change Log on the View History page.